(5Z,7E,9E,14Z,17Z)-Eicosapentaenoate (cpd08869) in ModelSEED biochemistry

formula C20H29O2, charge -1, mass 301.0; SMILES CC/C=C\C/C=C\CCC/C=C/C=C/C=C\CCCC(=O)[O-]; InChIKey XGTCGDUVXWLURC-FZNBEQTOSA-M

Synonyms: (5Z,7E,9E,14Z,17Z) eicosapentaenoate; (5Z,7E,9E,14Z,17Z)-Eicosapentaenoic acid; (5Z,7E,9E,14Z,17Z)-icosa-5,7,9,14,17-pentaenoate; (5Z,7E,9E,14Z,17Z)-icosapentaenoate; (5Z,7E,9E,14Z,17Z)-icosapentaenoate anion

KEGG C12083; MetaCyc 5Z7E9E14Z17Z-EICOSAPENTAENOATE; ChEBI 60025

Formed in:
- Eicosapentaenoic acid <=> (5Z,7E,9E,14Z,17Z)-Eicosapentaenoate (rxn04363, EC 5.3.3.13)
- H2O + NADP + eicosanal <=> NADPH + 12 H+ + (5Z,7E,9E,14Z,17Z)-Eicosapentaenoate (rxn36333, EC 1.2.1.5)
- H2O + NAD + eicosanal <=> NADH + 12 H+ + (5Z,7E,9E,14Z,17Z)-Eicosapentaenoate (rxn36334, EC 1.2.1.5)
- H2O + NADP + neoabietadienal <=> NADPH + 2 H+ + (5Z,7E,9E,14Z,17Z)-Eicosapentaenoate (rxn36339, EC 1.2.1.5)
- H2O + NAD + neoabietadienal <=> NADH + 2 H+ + (5Z,7E,9E,14Z,17Z)-Eicosapentaenoate (rxn36340, EC 1.2.1.5)
Consumed in:
- NADPH + 2 H+ + (5Z,7E,9E,14Z,17Z)-Eicosapentaenoate => H2O + NADP + Abietal (rxn36335, EC 1.2.1.5)
- NADH + 2 H+ + (5Z,7E,9E,14Z,17Z)-Eicosapentaenoate => H2O + NAD + Abietal (rxn36336, EC 1.2.1.5)
- NADPH + 2 H+ + (5Z,7E,9E,14Z,17Z)-Eicosapentaenoate => H2O + NADP + levopimaradienal (rxn36337, EC 1.2.1.5)
- NADH + 2 H+ + (5Z,7E,9E,14Z,17Z)-Eicosapentaenoate => H2O + NAD + levopimaradienal (rxn36338, EC 1.2.1.5)
- NADPH + 2 H+ + (5Z,7E,9E,14Z,17Z)-Eicosapentaenoate => H2O + NADP + Palustradienal (rxn36341, EC 1.2.1.5)
- NADH + 2 H+ + (5Z,7E,9E,14Z,17Z)-Eicosapentaenoate => H2O + NAD + Palustradienal (rxn36342, EC 1.2.1.5)
- NADPH + (5Z,7E,9E,14Z,17Z)-Eicosapentaenoate => H2O + NADP + dehydroabietadienal (rxn36343, EC 1.2.1.5)
- NADH + (5Z,7E,9E,14Z,17Z)-Eicosapentaenoate => H2O + NAD + dehydroabietadienal (rxn36344, EC 1.2.1.5)
- NADPH + 2 H+ + (5Z,7E,9E,14Z,17Z)-Eicosapentaenoate => H2O + NADP + Isopimaradienal (rxn36345, EC 1.2.1.5)
- NADH + 2 H+ + (5Z,7E,9E,14Z,17Z)-Eicosapentaenoate => H2O + NAD + Isopimaradienal (rxn36346, EC 1.2.1.5)